Pathway: CTP biosynthesis via de novo pathway
Organism: Escherichia coli O6:H1 (strain CFT073 / ATCC 700928 / UPEC)

Class: Pyrimidine metabolism

Sub-pathway: UDP from UMP (UMPK route)
Step 1 of 1: Uridylate kinase, gene pyrH (c0207), UniProt P0A7F0, EC 2.7.4.22
  UMP + ATP = UDP + ADP [RHEA:24400]
  Regulation: Allosterically activated by GTP. Inhibited by UTP.
  Location: Cytoplasm
  Evidence for the pathway: by sequence model

Sub-pathway: CTP from UDP
Step 2 of 2: CTP synthase, gene pyrG (c3345), UniProt P0A7E6, EC 6.3.4.2
  UTP + L-glutamine + ATP + H2O = CTP + L-glutamate + ADP + phosphate + 2 H(+) [RHEA:26426]
  L-glutamine + H2O = L-glutamate + NH4(+) [RHEA:15889]
  UTP + NH4(+) + ATP = CTP + ADP + phosphate + 2 H(+) [RHEA:16597]
  Regulation: Allosterically activated by GTP, when glutamine is the substrate; GTP has no effect on the reaction when ammonia is the substrate. The allosteric effector GTP functions by stabilizing the protein conformation that binds the tetrahedral intermediate(s) formed during glutamine hydrolysis. Inhibited by the product CTP, via allosteric rather than competitive inhibition.
  Evidence for the pathway: by sequence model
